PI3K/AKT/mTOR signaling pathway and targeted inhibitors
Hepatocellular carcinoma: signaling pathways, targeted therapy, and immunotherapy. Xiaoting Luo, et al. MedComm (2020). 2024 Feb;5(2). PMC10838672, F3

PI3K/AKT/mTOR signaling pathway and targeted inhibitors. Dysregulation of PI3K/AKT/mTOR signaling enhances the Warburg effect in tumors, promotes cell proliferation and metastasis in HCC. In addition, we describe the latest clinical trials of inhibitors targeting the PI3K/AKT/mTOR pathway. 4EBP1, eukaryotic translation initiation factor 4E‐binding protein 1; BAD, bcl‐2 agonist of cell death; ERBB2, human epidermal growth factor receptor‐2; FOXO1, Forkhead box O1; GSK‐3β, glycogen synthetase kinase‐3beta; MET, mesenchymal epithelial transfer factor; mTOR, mammalian target of rapamycin; PIP2, phosphatidylinositol‐4,5‐diphosphate; PIP3, phosphatidylinositol‐3,4,5‐diphosphate; PTEN, phosphatase and tensin homolog; PI3K, phosphoinositide 3‐kinase; RET, rearranged during transfection; S6K, S6 kinase; SREBP, sterol regulatory element binding protein; SRPK2, arginine protein kinase 2; TSC, tuberous sclerosis complex

Text mining of the figure suggests these Homo sapiens genes: ERBB2, EGFR, RET, PDK1, PTEN, TSC2, TSC1, GSK3B, BAD, SRPK2, FOXO1, CCND1
